# Smad1-Notch1-p300-Pcaf complex
Organism: Mus musculus
Source: CORUM 5.0

Subunits:
- Ep300
- Kat2b
- Notch1
- Smad1